CSF3: pathway-derived functional interactions
Reactome functional interaction network. Organism: Homo sapiens.

- CSF3 acts on [catalysis, shared input] RPS27A, UBA52, UBB, UBC, UBE2D1, UBE2D2, UBE2D3.
- CSF3 acts on [catalysis] KRAS.
- CSF3 acts on and is acted on by [catalysis, same complex, shared input] CSF3R, HCK, JAK1, JAK2, LYN, SYK, TYK2.
- CSF3 is acted on by [catalysis, expression control, inhibition, same complex, shared input] STAT3.
- CSF3 is acted on by [catalysis, inhibition, same complex, shared input] STAT1, STAT5A, STAT5B.
- CSF3 is acted on by [expression control] NFKB1, NR3C1, RELA.
- CSF3 is functionally linked, without direction, to [same complex, same reaction, shared input] SOCS1, SOCS3.
- CSF3 is functionally linked, without direction, to [same complex, shared input] CUL5, ELOB, ELOC, GAB2, GRB2, PTPN11, RNF7, SHC1.